NK3 receptor
Class: G protein-coupled receptor
Family: Tachykinin receptors
Genes: human TACR3; mouse Tacr3; rat Tacr3

Ligands:
Endogenous: hemokinin 1 [Tac4] (agonist, full agonist; pKi 9.2-9.3; mouse; PMID 11226387)
Endogenous: neurokinin A [TAC1|Tac1|Tac1] (agonist, full agonist; pEC50 7.4; human; PMID 1312036)
Endogenous: neurokinin A [TAC1|Tac1|Tac1] (agonist, full agonist; pKi 6.1; mouse; PMID 11226387)
Endogenous: neurokinin A [TAC1|Tac1|Tac1] (agonist, full agonist; pKi 5.5-6.3; human; PMID 9190866, 11226387)
Endogenous: neurokinin B [TAC3|Tac2|Tac3|TAC3] (agonist, full agonist; pKi 8.6-8.7; mouse; PMID 11226387)
Endogenous: neurokinin B [TAC3|Tac2|Tac3|TAC3] (agonist, full agonist; pKi 7.7-9.2; human; PMID 9190866, 11226387)
Endogenous: neurokinin B [TAC3|Tac2|Tac3|TAC3] (agonist, full agonist; pEC50 8.4; human; PMID 1312036, 2176308)
Endogenous: substance P [TAC1|Tac1|Tac1] (agonist, full agonist; pKi 5.3; mouse; PMID 11226387)
Endogenous: substance P [TAC1|Tac1|Tac1] (agonist, full agonist; pKi 5.0-6.0; human; PMID 9190866, 11226387)
Approved drug: fezolinetant (antagonist, selective; pKi 7.6; human; PMID 26191358)
[125I][MePhe7]NKB (agonist, full agonist; human)
[3H]senktide (agonist, full agonist; pKd 8.1-8.7; guinea pig; PMID 1694464)
[Phe(Me)7]neurokinin B (agonist, full agonist; pKi 9.2; mouse; PMID 11226387)
[Phe(Me)7]neurokinin B (agonist, full agonist, selective; pEC50 8.9; human; PMID 2176308, 7476898)
[Phe(Me)7]neurokinin B (agonist, full agonist, selective; pKi 8.7-9.6; human; PMID 9190866, 11226387)
[Pro7]neurokinin B (agonist, full agonist; pIC50 6.4-6.6; human; PMID 8702757)
eledoisin (agonist, full agonist; pIC50 6.2-6.6; human; PMID 8702757, 1312036)
hemokinin 1 [Tac4] (agonist, full agonist; pKi 8.6-9.1; human; PMID 11226387)
kassinin (agonist, full agonist; pIC50 6.7-7.0; human; PMID 8702757)
senktide (agonist, selective; pEC50 9.3; guinea pig; PMID 2431898)
senktide (agonist, full agonist, selective; pKi 7.1-8.6; human; PMID 8702757, 9190866, 11226387)
senktide (agonist, full agonist; pKi 7.6-8.0; mouse; PMID 11226387)
senktide (agonist, full agonist; pEC50 7.9-8.8; rat; PMID 2426259)
senktide (agonist, full agonist; pKd 7.9-9.1; rat; PMID 2426259, 1312036)
FK 224 (antagonist; pKi 8.2-8.4; human; PMID 1378096)
GR138676 (antagonist; pKi 6.0; human; PMID 7534879)
GSK 172981 (antagonist, selective; pKi 8.1; guinea pig; PMID 19879867)
GSK 172981 (antagonist, selective; pKi 8.0; human; PMID 19117759)
GSK 256471 (antagonist, selective; pKi 8.1; guinea pig; PMID 19879867)
GSK 256471 (antagonist, selective; pKi 9.0; human; PMID 19117759)
N′,2-diphenylquinoline-4-carbohydrazide (antagonist; pIC50 7.9-8.4; human; PMID 16950620)
N',2-diphenylquinoline-4-carbohydrazide 8m (antagonist; pIC50 8.4; human; PMID 16950617)
PD 154740 (antagonist; pKi 7.4; human; PMID 7476898)
PD 154740 (antagonist; pIC50 6.2-6.2; human; PMID 7476898)
PD 161182 (antagonist; pIC50 8.2; human; PMID 8648606)
PD157672 (antagonist, selective; pIC50 7.8-7.9; human; PMID 8702757, 8648606)
PD157672 (antagonist, selective; pKi 7.8-8.0; human; PMID 7476898)
SB 218795 (antagonist; pKi 7.8-8.0; human; PMID 8691422)
SB 222200 (antagonist; pIC50 7.7; human; PMID 10992004)
SB 222200 (antagonist; pKi 6.6-8.4; human; PMID 11226387, 10992004)
SB 235375 (antagonist; pKi 8.7; human; PMID 11752131)
SCH 206272 (antagonist; pKi 9.5; human; PMID 12206858)
SSR 146977 (antagonist; pKi 9.6; human; PMID 12056557)
[3H]osanetant (antagonist; pKd 9.9; human)
[Trp7, β-Ala8] neurokinin A-(4-10) (antagonist; pA2 7.5; rat; PMID 2176308)
osanetant (antagonist, selective; pIC50 7.9-8.0; human; PMID 7476898)
osanetant (antagonist, selective; pKi 8.4-9.7; human; PMID 8702757, 9190866, 12206858, 9042606, 11226387, 11757797, 7616392, 7476898, 7830490)
osanetant (antagonist, selective; pKi 10.0; guinea pig; PMID 7830490)
pavinetant (antagonist; pKi 8.7; human)
saredutant (antagonist; pIC50 6.5; human; PMID 8117304)
saredutant (antagonist; pKi 5.7-6.2; human; PMID 9190866, 12206858)
talnetant (antagonist, selective; pKi 7.4-9.0; human; PMID 9190866, 15265501, 11226387, 8691422)
talnetant (antagonist; pKi 7.3-7.4; rat; PMID 11226387)

Rank order of potency: neurokinin B > neurokinin A > substance P (Human)
Rank order of potency: neurokinin B > neurokinin A > substance P (Mouse)
Rank order of potency: neurokinin B > neurokinin A > substance P (Pig)
Rank order of potency: neurokinin B > neurokinin A > substance P (Rat)